RPL35A (SGD:S000002350)
Organism: Saccharomyces cerevisiae S288C
Type: Gene Ontology causal activity model

Annotated activities:
- RPL35A acts in cytoplasmic translation [curator inference: PMID 11983894]
- RPL35A acts in maturation of LSU-rRNA from tricistronic rRNA transcript (SSU-rRNA, 5.8S rRNA, LSU-rRNA) [mutant phenotype: PMID 20392820]
- RPL35A has structural constituent of ribosome [curator inference: PMID 11983894]
Other statements:
- RPL35A (part of cytosolic large ribosomal subunit) [direct assay: PMID 11983894]
- RPL35A (part of preribosome, large subunit precursor) [direct assay: PMID 20392820]